Protein: Baz2a (bromodomain adjacent to zinc finger domain, 2A)
Species: Mus musculus
Database: PhosphoSitePlus regulatory sites
Protein type: DNA-binding; Nucleolus; Transcription regulation
UniProt: Q91YE5

Modified sites with a known effect (1):
- K672 acetylation: RGRPPKIkMPELLNK | function: molecular association, regulation | process: transcription, inhibited | other binding: RNA (disrupted) | PMID 19578370
